Reaction: H(+) + progesterone + NADPH = NADP(+) + 5beta-pregnan-3,20-dione
Mass and charge balanced.
Compounds:
- H(+) (MNXM1; mnx:PROTON), H, charge 1, SMILES [H+]
- progesterone (MNXM730474; chebi:17026), C21H30O2, charge 0, SMILES CC(=O)[C@H]1CC[C@H]2[C@@H]3CCC4=CC(=O)CC[C@]4(C)[C@H]3CC[C@]12C
- NADPH (MNXM738702; chebi:57783), C21H26N7O17P3, charge -4, SMILES NC(=O)C1=CN([C@@H]2O[C@H](COP(=O)([O-])OP(=O)([O-])OC[C@H]3O[C@@H](N4C=NC5=C4N=CN=C5N)[C@H](OP(=O)([O-])[O-])[C@@H]3O)[C@@H](O)[C@H]2O)C=CC1
- NADP(+) (MNXM5; chebi:58349), C21H25N7O17P3, charge -3, SMILES NC(=O)C1=CC=C[N+]([C@@H]2O[C@H](COP(=O)([O-])OP(=O)([O-])OC[C@H]3O[C@@H](N4C=NC5=C4N=CN=C5N)[C@H](OP(=O)([O-])[O-])[C@@H]3O)[C@@H](O)[C@H]2O)=C1
- 5beta-pregnan-3,20-dione (MNXM729569; chebi:30154), C21H32O2, charge 0, SMILES CC(=O)[C@H]1CC[C@H]2[C@@H]3CC[C@@H]4CC(=O)CC[C@]4(C)[C@H]3CC[C@]12C

The same reaction in each source database:
- KEGG: Progesterone + NADPH + H+ <=> 5beta-Pregnane-3,20-dione + NADP+
- MetaCyc: 5beta-pregnan-3,20 dione + NADP+ <= progesterone + NADPH + H+
- Rhea: progesterone + NADPH + H(+) = 5beta-pregnan-3,20-dione + NADP(+)
- SABIO-RK: H+ + NADPH + Progesterone = NADP+ + 5beta-Pregnane-3,20-dione
- ModelSEED: NADPH + H+ + Progesterone = NADP + 5beta-Pregnane-3,20-dione

Names: 3-oxo-5beta-steroid:NADP+ delta4-oxidoreductase; 3-oxo-5beta-steroid: (acceptor) delta4-oxidoreductase; 3-Oxo-5beta-steroid:NADP+ delta4-oxidoreductase; 3-Oxo-5beta-steroid: (acceptor) delta4-oxidoreductase; R02219; 3alpha-hydroxysteroid dehydrogenase (Re-specific); 3alpha-hydroxysteroid 3-dehydrogenase (Si-specific); Delta(4)-3-oxosteroid 5beta-reductase; 3-oxo-5beta-steroid 4-dehydrogenase
EC numbers: 1.1.1.213 (3alpha-hydroxysteroid dehydrogenase (Re-specific)); 1.1.1.50 (3alpha-hydroxysteroid 3-dehydrogenase (Si-specific)); 1.3.1.-; 1.3.1.3 (Delta(4)-3-oxosteroid 5beta-reductase); 1.3.1.M16; 1.3.99.6 (3-oxo-5beta-steroid 4-dehydrogenase)
Source identifiers: KEGG R02219, MetaCyc RXN-9726, Rhea 46660, SABIO-RK 2191, ModelSEED rxn01588
MetaNetX MNXR147568
